A compound

## Properties
- Formula: C9H9NO6
- Exact mass: 227.0430
- Mol weight: 227.17

## Reactions
- this compound + NADH + H+ <=> 5-(L-Alanin-3-yl)-2-hydroxy-cis,cis-muconate 6-semialdehyde + NAD+ (R04600, EC 1.13.11.30)
- this compound + NADPH + H+ <=> 5-(L-Alanin-3-yl)-2-hydroxy-cis,cis-muconate 6-semialdehyde + NADP+ (R04601, EC 1.13.11.30)

## Pathways
- Tyrosine metabolism (map00350)

## Classification
- Natural toxins > Fungal toxins > Mushroom toxins > Others

The compound described above: Stizolobinate
KEGG compound C06048
Also called: Stizolobinic acid

## Cross-references
- CAS: 17388-96-4
- PubChem: 8319
- NIKKAJI: J413.586E
